FCMR
Organism: Homo sapiens
Identifier: O60667
Protein name: Immunoglobulin mu Fc receptor

Regulation collected from pathway and interaction resources:
- AR (Androgen receptor) regulates transcription of FCMR [HTRIdb; PMID 20610535]
- FOXP3 (Forkhead box protein P3) regulates transcription of FCMR [HTRIdb; PMID 20554955]

Intercellular roles and location: cell surface, extracellular, intracellular, plasma membrane, plasma membrane transmembrane, receptor, secreted, transmembrane, transmembrane predicted